Olanexidine hydrochloride (USAN)
KEGG drug D01857
Also called: Olanexidine hydrochloride hydrate (JAN)

## Properties
Formula: (C17H27Cl2N5)2. 2HCl. H2O
Exact mass: 832.2926
Mol weight: 835.60

## Efficacy
Antibacterial (topical)

## Targets
lipopolysaccharide
lipoteichoic acid

## Comment
Topical antimicrobial for pathogenic microorganisms, particularly those causing nosocomial or wound infection
Chemical structure group: DG02845
Product (DG02845): D10451<JP>

## Cross-references
CAS: 218282-71-4
PubChem: 7848919
ChEBI: 31931
LigandBox: D01857
